SSR4: innate immunity interactions
Curated in InnateDB. Organism: Homo sapiens.

ADRB2 interacts with SSR4 (physical association). coimmunoprecipitation, epithelial cell, embryonic kidney cell line, PMID 23798571; affinity chromatography technology, PMID 23798571
BMI1 interacts with SSR4 (physical association). coimmunoprecipitation, epithelial cell, prostate gland, PMID 24457600; affinity chromatography technology, PMID 24457600
SUZ12 interacts with SSR4 (physical association). anti bait coimmunoprecipitation, epithelial cell, prostate gland, PMID 24457600; affinity chromatography technology, PMID 24457600